2-methylcitric acid
Homo sapiens, Comparative Toxicogenomics Database, MeSH C031605

Effects on cell and tissue processes:
- [aristolochic acid I affects cellular metabolic process] which results in increased abundance of 2-methylcitric acid, in Kidney, Cell Line (PMID 33212167)
